MNXR136748: alpha-Bisabolene synthase

Reaction: (2E,6E)-farnesyl diphosphate = (-)-alpha-Bisabolol
Not balanced or not checked.
EC numbers: 4.2.3.-

The same reaction in each source database:
- ModelSEED rxn11881 (alpha-Bisabolene synthase): Farnesyldiphosphate = Levomenol
